EC 2.7.1.138: ceramide kinase (BRENDA) (part 4 of 4)
Reaction: ATP + ceramide = ADP + ceramide 1-phosphate

Subunits:
- subdomain structure of the enzyme, possessing a pleckstrin homology domain, a DAGK-like catalytic domain, and a Ca2+/calmodulin binding domain; Homo sapiens [Carre 2004]
- the N-terminus of the enzyme harbors a myristoylation site and the pleckstrin homology domain, the first is required for lipid anchor modification of the enzyme, the latter is required for membrane association or activity through high afinity binding of phosphatidyl inositol phosphate; Mus musculus [Kim 2005]
- the enzyme possesses an N-terminal pleckstrin homology PH domain, residues 32-121, and a C-terminal region which contains a Ca2+/calmodulin binding domain, residues 378-455, that flanks the catalytic domain, residues 124-433, the enzyme also contains 5 sequences stretches C1-C5 typical for lipid kinases; Homo sapiens [Baumruker 2005]

Molecular weight:
- 60000 Da (SDS-PAGE); Homo sapiens [Van Overloop 2006]
- 62000 Da (SDS-PAGE); Mus musculus, Homo sapiens [Mitra 2007, Lamour 2007]

pH optimum:
- 6.2-7.8; Homo sapiens [Van Overloop 2006]
- 6.5; Homo sapiens [Sugiura 2002]
- 6.5 (sharp optimum); Homo sapiens [Baumruker 2005]
- 6.5-7; Homo sapiens [Kolesnick 1990]
- 7.2 (assay at); Homo sapiens, Mus musculus, Rattus norvegicus [Carre 2004, Wijesinghe 2005, Van Overloop 2006, Rovina 2009, Chen 2010]
- 7.4 (assay at); Homo sapiens [Hori 2020]
- 7.5 (assay at); Mus musculus [Won 2018]

pH range:
- 5.5-8 (approx. 20% of maximal activity at pH 5.5 and pH 8.0); Homo sapiens [Kolesnick 1990]
- 6-8 (approx. 25% of maximal activity at pH 6.0 and pH 8.0); Homo sapiens [Sugiura 2002]

Temperature optimum:
- 30 °C (assay at); Homo sapiens, Mus musculus [Carre 2004, Mitsutake 2004, Mitsutake 2005]
- 37 °C (assay at); Homo sapiens, Mus musculus, Rattus norvegicus [Wijesinghe 2005, Van Overloop 2006, Hori 2020, Won 2018]

Stability:
- 20% glycerol and 0.05 mM ATP stabilize during solubilization; Homo sapiens [Kolesnick 1990]
- solubilized enzyme loses activity overnight at 4°C; Homo sapiens [Kolesnick 1990]

Storage:
- -70°C, 48 h, 50% loss of activity; Homo sapiens [Kolesnick 1990]
- 30°C, 50 mM Tris/HCl, pH 7.5, 270 mM sucrose, 1 mM EDTA, 1 mM EGTA, 5 mM tris(hydroxypropyl)phosphine, 1% Triton X-100, 20 min, 50% decrease of activity; Homo sapiens [Rovina 2006]
- 4°C, solubilized, 1 week; Homo sapiens [Bajjalieh 2000]

Oxidation stability:
- ceramide kinase is extremely sensitive to oxidation, 1 mM dithiothreitol stabilizes; Homo sapiens [Bajjalieh 2000]

Cloning:
- DNA and amino acid sequence determination, expression in HeLa and COS-1 cells, expression of GFP-tagged enzyme in HUVEC and COS-1 cells; Homo sapiens [Baumruker 2005]
- expressed in CHO cells; Homo sapiens [Van Overloop 2006, Van Overloop 2007a]
- expressed in COS-1 cells; Homo sapiens [Graf 2007, Rovina 2006, Rovina 2009, Chen 2010]
- expressed in COS-1 fibroblasts and RBL-2H3 basophils; Homo sapiens [Graf 2007]
- expressed in COS-7 cells; Homo sapiens [Kim 2006]
- expressed in Escherichia coli Top10F cells; Homo sapiens [Van Overloop 2006]
- expressed in J-774 cells; Homo sapiens [Don 2008]
- expression in baculovirus-infected SF9 insect cells; Homo sapiens [Munagala 2007, Wijesinghe 2007]
- expression in baculovirus-infected Sf9, overexpression in COS1-CerK cells; Homo sapiens [Graf 2008c]
- expression in CHO cells in the plasma membrane; Mus musculus [Van Overloop 2006]
- expression in Escherichia coli; Homo sapiens [Don 2008]
- expression in Escherichia coli strain BL21(DE3), expression in CHO cells; Homo sapiens [Van Overloop 2006]
- expression in Escherichia coli, overexpression of human CerK in COS-1 and RBL-2H3 cells; Homo sapiens [Graf 2007]
- expression in SF9 insect cell and transfection of FLAG-tagged or GFP-tagged wild type and mutant CerK proteins in COS-1 cell; Homo sapiens [Lidome 2008]
- expression of C-terminally FLAG-tagged and of EGFP-tagged wild-type and mutant enzymes in COS-1 cells; Homo sapiens [Carre 2004]
- expression of green fluorescent protein-tagged human ceramide kinase in CHO-W11A cells, the increase in ceramide 1-phosphate formation by transfection with the vector for human ceramide kinase significantly enhances the Ca2+-ionophore A23187-induced release of arachidonic acid via cytosolic phospholipase A2alpha activation in CHO cells; Homo sapiens [Shimizu 2009]
- expression of hCERK in COS-1 cells; Homo sapiens [Hinkovska-Galcheva 2008]
- expression of wild-type and mutant enzymes in rat basophilic leukemia RBL-2H3 cells, expression of wild-type and mutant enzymes in CHO cells; Mus musculus [Mitsutake 2005]
- overexpression in HeLa cells, expression of His6-tagged enzyme in Spodoptera frugiperda Sf9 insect cells using the baculovirus infection system; Homo sapiens [Wijesinghe 2005]
- recombinant expression of HA-tagged enzyme CerK in PC-12 cells, A-549cells, and HEK-293 T cells, quantitative real-time PCR analysis of CerK mRNA; Homo sapiens [Hori 2020]
- recombinant full-length hCERK is obtained from baculovirus-infected Sf9 cells as a glutathione-S-transferase fusion; Homo sapiens [Chen 2010]
- stable expression in the cytosol and plasma membrane of rat basophilic leukemia RBL-2H3 cells, overexpression of the enzyme enhances the level of degranulation; Mus musculus [Mitsutake 2004]
- stable expression of human CerK in COS-1 cell, named COS-CerK cell, and RBL-2H3 cell; Homo sapiens [Graf 2008a]
- transient expression in HEK293 cells; Homo sapiens [Sugiura 2002]
- transient overexpression of FLAG-tagged wild-type and mutant enzymes in HEK293 cells; Mus musculus [Kim 2005]

Purification:
- anti-FLAG M2 affinity gel chromatography; Homo sapiens [Inagaki 2006]
- as a C-terminal fusion to maltose binding protein, MBP-Cerk was purified on amylose resin; Homo sapiens [Don 2008]
- by affinity chromatography; Homo sapiens [Chen 2010]
- Ni-NTA affinity column chromatography; Homo sapiens [Wijesinghe 2007]
- nickel-nitriloacetate resin chromatography; Homo sapiens [Munagala 2007]
- partially, subcellular fractionation; Mus musculus, Rattus norvegicus [Van Overloop 2006]
- Sepharose-bead chromatography and Bio-Spin 6 column chromatography; Homo sapiens [Rovina 2006]
- Triton X-114, Mono Q; Homo sapiens [Bajjalieh 2000]

Application:
- analysis (enzymatic assay to quantify mass levels of long chain ceramides in cellular lipid extracts); Homo sapiens [Bektas 2003]
- diagnostics (putative prognostic marker in breast cancer, estrogen receptor negative patients with high ceramide kinase expression had a worse prognosis then those with low expression); Homo sapiens [Ruckhaeberle 2009]
- medicine (CerK inhibition has potential for treating mesangioproliferative kidney diseases in humans); Mus musculus, Rattus norvegicus [Pastukhov 2014]
- medicine (ceramide kinase is important for neutrophil homeostasis, ceramide kinase is important for the defense against Streptococcus pneumoniae infections); Mus musculus [Graf 2008b]
- medicine (potential target for anti-allergic therapeutics); Rattus norvegicus [Kumada 2007]
- medicine (potentially important therapeutic target in oncology and inflammation); Homo sapiens [Munagala 2007]
- medicine (the enzyme is a therapeutical target in breast cancer treatment due to its functional role in breast cancer recurrence); Homo sapiens [Payne 2014]
- medicine (therapeutic agent); Homo sapiens [Lamour 2008]

Names used:
- the enzyme belongs to the subfamily of diacylglyceride kinases DAGKs; Homo sapiens [Baumruker 2005]
- ceramide kinase; Homo sapiens, Mus musculus, Drosophila melanogaster [Rovina 2009, Shimizu 2009, Ruckhaeberle 2009, Murakami 2010, Chen 2010, Niwa 2009, Dasgupta 2009]
- CERK; Homo sapiens, Mus musculus, Rattus norvegicus, Cricetulus griseus, Drosophila melanogaster, Arabidopsis thaliana [Carre 2004, Kim 2005, Baumruker 2005, Mitsutake 2004, Mitsutake 2005, Wijesinghe 2005, Van Overloop 2006, Kim 2006, Inagaki 2006, Graf 2007, Rovina 2006, Van Overloop 2007a, Mitra 2007, Lamour 2007, Don 2008, Graf 2008a, Munagala 2007, Mitsutake 2007, Van Overloop 2007b, Lidome 2008, Kumada 2007, Lamour 2008, Saxena 2008, Tsuji 2008, Date 2007]
- CERK; further papers [Boath 2008, Graf 2008b, Hinkovska-Galcheva 2008, Wijesinghe 2007, Graf 2008c, Rovina 2009, Shimizu 2009, Ruckhaeberle 2009, Murakami 2010, Chen 2010, Niwa 2009, Dasgupta 2009, Bini 2012, Payne 2014, Pastukhov 2014, Mietla 2013, Wijesinghe 2014, Simanshu 2013, Yu 2019, Hori 2020, Won 2018, Kukreti 2020, Newcomb 2018, Yang 2019]
- DCERK protein; Drosophila melanogaster [Dasgupta 2009]
- hCERK; Homo sapiens [Lidome 2008, Hinkovska-Galcheva 2008, Graf 2008c]

References:
[Kolesnick 1990] Kolesnick, R.N.; Hemer, M.R. Characterization of a ceramide kinase activity from human leukemia (HL-60) cells. Separation from diacylglycerol kinase activity (1990), J. Biol. Chem., 265, 18803-18808.
[Bajjalieh 2000] Bajjalieh, S.; Batchelor, R. Ceramide kinase (2000), Methods Enzymol., 311, 207-215.
[Sugiura 2002] Sugiura, M.; Kono, K.; Liu, H.; Shimizugawa, T.; Minekura, H.; Spiegel, S.; Kohama, T. Ceramide kinase, a novel lipid kinase. Molecular cloning and functional characterization (2002), J. Biol. Chem., 277, 23294-23300.
[Bektas 2003] Bektas, M.; Jolly, P.S.; Milstien, S.; Spiegel, S. A specific ceramide kinase assay to measure cellular levels of ceramide (2003), Anal. Biochem., 320, 259-265.
[Carre 2004] Carre, A.; Graf, C.; Stora, S.; Mechtcheriakova, D.; Csonga, R.; Urtz, N.; Billich, A.; Baumruker, T.; Bornancin, F. Ceramide kinase targeting and activity determined by its N-terminal pleckstrin homology domain (2004), Biochem. Biophys. Res. Commun., 324, 1215-1219.
[Kim 2005] Kim, T.J.; Mitsutake, S.; Kato, M.; Igarashi, Y. The leucine 10 residue in the pleckstrin homology domain of ceramide kinase is crucial for its catalytic activity (2005), FEBS Lett., 579, 4383-4388.
[Baumruker 2005] Baumruker, T.; Bornancin, F.; Billich, A. The role of sphingosine and ceramide kinases in inflammatory responses (2005), Immunol. Lett., 96, 175-185.
[Mitsutake 2004] Mitsutake, S.; Kim, T.J.; Inagaki, Y.; Kato, M.; Yamashita, T.; Igarashi, Y. Ceramide kinase is a mediator of calcium-dependent degranulation in mast cells (2004), J. Biol. Chem., 279, 17570-17577.
[Mitsutake 2005] Mitsutake, S.; Igarashi, Y. Calmodulin is involved in the Ca2+-dependent activation of ceramide kinase as a calcium-sensor (2005), J. Biol. Chem., 280, 40436-40441.
[Wijesinghe 2005] Wijesinghe, D.S.; Massiello, A.; Subramanian, P.; Szulc, Z.; Bielawska, A.; Chalfant, C.E. Substrate specificity of human ceramide kinase (2005), J. Lipid Res., 46, 2706-2716.
[Van Overloop 2006] Van Overloop, H.; Gijsbers, S.; Van Veldhoven, P.P. Further characterization of mammalian ceramide kinase. Substrate delivery and (stereo)specificity, tissue distribution and subcellular localization studies (2006), J. Lipid Res., 47, 268-283.
[Kim 2006] Kim, T.J.; Mitsutake, S.; Igarashi, Y. The interaction between the pleckstrin homology domain of ceramide kinase and phosphatidylinositol 4,5-bisphosphate regulates the plasma membrane targeting and ceramide 1-phosphate levels (2006), Biochem. Biophys. Res. Commun., 342, 611-617.
[Inagaki 2006] Inagaki, Y.; Mitsutake, S.; Igarashi, Y. Identification of a nuclear localization signal in the retinitis pigmentosa-mutated RP26 protein, ceramide kinase-like protein (2006), Biochem. Biophys. Res. Commun., 343, 982-987.
[Graf 2007] Graf, C.; Rovina, P.; Tauzin, L.; Schanzer, A.; Bornancin, F. Enhanced ceramide-induced apoptosis in ceramide kinase overexpressing cells (2007), Biochem. Biophys. Res. Commun., 354, 309-314.
[Rovina 2006] Rovina, P.; Jaritz, M.; Hoefinger, S.; Graf, C.; Devay, P.; Billich, A.; Baumruker, T.; Bornancin, F. A critical beta6-beta7 loop in the pleckstrin homology domain of ceramide kinase (2006), Biochem. J., 400, 255-265.
[Van Overloop 2007a] Van Overloop, H.; Denizot, Y.; Baes, M.; Van Veldhoven, P.P. On the presence of C2-ceramide in mammalian tissues: possible relationship to etherphospholipids and phosphorylation by ceramide kinase (2007), Biol. Chem., 388, 315-324.
[Mitra 2007] Mitra, P.; Maceyka, M.; Payne, S.G.; Lamour, N.; Milstien, S.; Chalfant, C.E.; Spiegel, S. Ceramide kinase regulates growth and survival of A549 human lung adenocarcinoma cells (2007), FEBS Lett., 581, 735-740.
[Lamour 2007] Lamour, N.F.; Stahelin, R.V.; Wijesinghe, D.S.; Maceyka, M.; Wang, E.; Allegood, J.C.; Merrill, A.H.; Cho, W.; Chalfant, C.E. Ceramide kinase uses ceramide provided by ceramide transport protein: localization to organelles of eicosanoid synthesis (2007), J. Lipid Res., 48, 1293-1304.
[Don 2008] Don, A.S.; Rosen, H. A fluorescent plate reader assay for ceramide kinase (2008), Anal. Biochem., 375, 265-271.
[Graf 2008a] Graf, C.; Rovina, P.; Bornancin, F. A secondary assay for ceramide kinase inhibitors based on cell growth inhibition by short-chain ceramides (2008), Anal. Biochem., 384(1), 166-169.
[Munagala 2007] Munagala, N.; Nguyen, S.; Lam, W.; Lee, J.; Joly, A.; McMillan, K.; Zhang, W. Identification of small molecule ceramide kinase inhibitors using a homogeneous chemiluminescence high throughput assay (2007), Assay Drug Dev. Technol., 5, 65-74.
[Mitsutake 2007] Mitsutake, S.; Yokose, U.; Kato, M.; Matsuoka, I.; Yoo, J.M.; Kim, T.J.; Yoo, H.S.; Fujimoto, K.; Ando, Y.; Sugiura, M.; Kohama, T.; Igarashi, Y. The generation and behavioral analysis of ceramide kinase-null mice, indicating a function in cerebellar Purkinje cells (2007), Biochem. Biophys. Res. Commun., 363, 519-524.
[Van Overloop 2007b] Van Overloop, H.; Van Veldhoven, P.P. Ceramide-dependent release of ceramide kinase from cultured cells (2007), Biochem. Biophys. Res. Commun., 364, 169-174.
[Lidome 2008] Lidome, E.; Graf, C.; Jaritz, M.; Schanzer, A.; Rovina, P.; Nikolay, R.; Bornancin, F. A conserved cysteine motif essential for ceramide kinase function (2008), Biochimie, 90, 1560-1565.
[Kumada 2007] Kumada, H.; Mitsutake, S.; Inagaki, Y.; Mitsunaga, S.; Tsuchikawa, H.; Katsumura, S.; Igarashi, Y. Kinetics of the ceramide kinase inhibitor K1, a suppressor of mast-cell activation (2007), Biosci. Biotechnol. Biochem., 71, 2581-2584.
[Lamour 2008] Lamour, N.F.; Chalfant, C.E. Ceramide kinase and the ceramide-1-phosphate/cPLA2alpha interaction as a therapeutic target (2008), Curr. Drug Targets, 9, 674-682.
[Saxena 2008] Saxena, S.; Banerjee, M.; Shirumalla, R.K.; Ray, A. Ceramide kinase: a potential anti-inflammatory target? (2008), Curr. Opin. Investig. Drugs, 9, 455-462.
[Tsuji 2008] Tsuji, K.; Mitsutake, S.; Yokose, U.; Sugiura, M.; Kohama, T.; Igarashi, Y. Role of ceramide kinase in peroxisome proliferator-activated receptor beta-induced cell survival of mouse keratinocytes (2008), FEBS J., 275, 3815-3826.
[Date 2007] Date, T.; Mitsutake, S.; Igarashi, Y. Ceramide kinase expression is altered during macrophage-like cell differentiation of the leukemia cell line HL-60 (2007), In Vitro Cell. Dev. Biol. Anim., 43, 321-323.
[Boath 2008] Boath, A.; Graf, C.; Lidome, E.; Ullrich, T.; Nussbaumer, P.; Bornancin, F. Regulation and traffic of ceramide 1-phosphate produced by ceramide kinase: comparative analysis to glucosylceramide and sphingomyelin (2008), J. Biol. Chem., 283, 8517-8526.
[Graf 2008b] Graf, C.; Zemann, B.; Rovina, P.; Urtz, N.; Schanzer, A.; Reuschel, R.; Mechtcheriakova, D.; Mueller, M.; Fischer, E.; Reichel, C.; Huber, S.; Dawson, J.; Meingassner, J.G.; Billich, A.; Niwa, S.; Badegruber, R.; Van Veldhoven, P.P.; Kinzel, B.; Baumruker, T.; Bornancin, F. Neutropenia with impaired immune response to Streptococcus pneumoniae in ceramide kinase-deficient mice (2008), J. Immunol., 180, 3457-3466.
[Hinkovska-Galcheva 2008] Hinkovska-Galcheva, V.; Clark, A.; VanWay, S.; Huang, J.B.; Hiraoka, M.; Abe, A.; Borofsky, M.; Kunkel, R.G.; Shanley, T.; Shayman, J.A.; Lanni, F.; Petty, H.R.; Boxer, L.A. Ceramide kinase promotes Ca2+ signaling near IgG-opsonized targets and enhances phagolysosomal fusion in COS-1 cells (2008), J. Lipid Res., 49, 531-542.
[Wijesinghe 2007] Wijesinghe, D.S.; Lamour, N.F.; Gomez-Munoz, A.; Chalfant, C.E. Ceramide kinase and ceramide-1-phosphate (2007), Methods Enzymol., 434, 265-292.
[Graf 2008c] Graf, C.; Klumpp, M.; Habig, M.; Rovina, P.; Billich, A.; Baumruker, T.; Oberhauser, B.; Bornancin, F. Targeting ceramide metabolism with a potent and specific ceramide kinase inhibitor (2008), Mol. Pharmacol., 74, 925-932.
[Rovina 2009] Rovina, P.; Schanzer, A.; Graf, C.; Mechtcheriakova, D.; Jaritz, M.; Bornancin, F. Subcellular localization of ceramide kinase and ceramide kinase-like protein requires interplay of their Pleckstrin Homology domain-containing N-terminal regions together with C-terminal domains (2009), Biochim. Biophys. Acta, 1791, 1023-1030.
[Shimizu 2009] Shimizu, M.; Tada, E.; Makiyama, T.; Yasufuku, K.; Moriyama, Y.; Fujino, H.; Nakamura, H.; Murayama, T. Effects of ceramide, ceramidase inhibition and expression of ceramide kinase on cytosolic phospholipase A2alpha; additional role of ceramide-1-phosphate in phosphorylation and Ca2+ signaling (2009), Cell. Signal., 21, 440-447.
[Ruckhaeberle 2009] Ruckhaeberle, E.; Karn, T.; Rody, A.; Hanker, L.; Gaetje, R.; Metzler, D.; Holtrich, U.; Kaufmann, M. Gene expression of ceramide kinase, galactosyl ceramide synthase and ganglioside GD3 synthase is associated with prognosis in breast cancer (2009), J. Cancer Res. Clin. Oncol., 135, 1005-1013.
[Murakami 2010] Murakami, M.; Ito, H.; Hagiwara, K.; Yoshida, K.; Sobue, S.; Ichihara, M.; Takagi, A.; Kojima, T.; Tanaka, K.; Tamiya-Koizumi, K.; Kyogashima, M.; Suzuki, M.; Banno, Y.; Nozawa, Y.; Murate, T. ATRA inhibits ceramide kinase transcription in a human neuroblastoma cell line, SH-SY5Y cells: The role of COUP-TFI (2010), J. Neurochem., 112, 511-520.
[Chen 2010] Chen, W.Q.; Graf, C.; Zimmel, D.; Rovina, P.; Krapfenbauer, K.; Jaritz, M.; Parker, P.J.; Lubec, G.; Bornancin, F. Ceramide kinase profiling by mass spectrometry reveals a conserved phosphorylation pattern downstream of the catalytic site (2010), J. Proteome Res., 9, 420-429.
[Niwa 2009] Niwa, S.; Graf, C.; Bornancin, F. Ceramide kinase deficiency impairs microendothelial cell angiogenesis in vitro (2009), Microvasc. Res., 77, 389-393.
[Dasgupta 2009] Dasgupta, U.; Bamba, T.; Chiantia, S.; Karim, P.; Tayoun, A.N.; Yonamine, I.; Rawat, S.S.; Rao, R.P.; Nagashima, K.; Fukusaki, E.; Puri, V.; Dolph, P.J.; Schwille, P.; Acharya, J.K.; Acharya, U. Ceramide kinase regulates phospholipase C and phosphatidylinositol 4, 5, bisphosphate in phototransduction (2009), Proc. Natl. Acad. Sci. USA, 106, 20063-20068.
[Bini 2012] Bini, F.; Frati, A.; Garcia-Gil, M.; Battistini, C.; Granado, M.; Martinesi, M.; Mainardi, M.; Vannini, E.; Luzzati, F.; Caleo, M.; Peretto, P.; Gomez-Munoz, A.; Meacci, E. New signalling pathway involved in the anti-proliferative action of vitamin D3 and its analogues in human neuroblastoma cells. A role for ceramide kinase (2012), Neuropharmacology, 63, 524-537.
[Payne 2014] Payne, A.W.; Pant, D.K.; Pan, T.C.; Chodosh, L.A. Ceramide kinase promotes tumor cell survival and mammary tumor recurrence (2014), Cancer Res., 74, 6352-6363.
[Pastukhov 2014] Pastukhov, O.; Schwalm, S.; Roemer, I.; Zangemeister-Wittke, U.; Pfeilschifter, J.; Huwiler, A. Ceramide kinase contributes to proliferation but not to prostaglandin E2 formation in renal mesangial cells and fibroblasts (2014), Cell. Physiol. Biochem., 34, 119-133.
[Mietla 2013] Mietla, J.A.; Wijesinghe, D.S.; Hoeferlin, L.A.; Shultz, M.D.; Natarajan, R.; Fowler, A.A.; Chalfant, C.E. Characterization of eicosanoid synthesis in a genetic ablation model of ceramide kinase (2013), J. Lipid Res., 54, 1834-1847.
[Wijesinghe 2014] Wijesinghe, D.S.; Brentnall, M.; Mietla, J.A.; Hoeferlin, L.A.; Diegelmann, R.F.; Boise, L.H.; Chalfant, C.E. Ceramide kinase is required for a normal eicosanoid response and the subsequent orderly migration of fibroblasts (2014), J. Lipid Res., 55, 1298-1309.
[Simanshu 2013] Simanshu, D.K.; Kamlekar, R.K.; Wijesinghe, D.S.; Zou, X.; Zhai, X.; Mishra, S.K.; Molotkovsky, J.G.; Malinina, L.; Hinchcliffe, E.H.; Chalfant, C.E.; Brown, R.E.; Patel, D.J. Non-vesicular trafficking by a ceramide-1-phosphate transfer protein regulates eicosanoids (2013), Nature, 500, 463-467.
[Yu 2019] Yu, J.; Kim, H.M.; Kim, K.P.; Son, Y.; Kim, M.S.; Park, K.S. Ceramide kinase regulates the migration of bone marrow-derived mesenchymal stem cells (2019), Biochem. Biophys. Res. Commun., 508, 361-367 .
[Hori 2020] Hori, M.; Gokita, M.; Yasue, M.; Honda, T.; Kohama, T.; Mashimo, M.; Nakamura, H.; Murayama, T. Down-regulation of ceramide kinase via proteasome and lysosome pathways in PC12 cells by serum withdrawal its protection by nerve growth factor and role in exocytosis (2020), Biochim. Biophys. Acta, 1867, 118714 .
[Won 2018] Won, J.H.; Kim, S.K.; Shin, I.C.; Ha, H.C.; Jang, J.M.; Back, M.J.; Kim, D.K. Dopamine transporter trafficking is regulated by neutral sphingomyelinase 2/ceramide kinase (2018), Cell. Signal., 44, 171-187 .
[Kukreti 2020] Kukreti, H.; Amuthavalli, K. MicroRNA-34a causes ceramide accumulation and effects insulin signaling pathway by targeting ceramide kinase (CERK) in aging skeletal muscle (2020), J. Cell. Biochem., 121, 3070-3089 .
[Newcomb 2018] Newcomb, B.; Rhein, C.; Mileva, I.; Ahmad, R.; Clarke, C.J.; Snider, J.; Obeid, L.M.; Hannun, Y.A. Identification of an acid sphingomyelinase ceramide kinase pathway in the regulation of the chemokine CCL5 (2018), J. Lipid Res., 59, 1219-1229 .
[Yang 2019] Yang, Y.B.; Yin, J.; Huang, L.Q.; Li, J.; Chen, D.K.; Yao, N. Salt enhances disease resistance and suppresses cell death in ceramide kinase mutants (2019), Plant Physiol., 181, 319-331 .